Reaction: threo-3-hydroxy-D-aspartate glyoxylate-lyase (glycine-forming)
KEGG reaction R09717

Equation:
threo-3-Hydroxy-D-aspartate <=> Glycine + Glyoxylate

Compounds:
- Glycine (C00037, C2H5NO2)
- Glyoxylate (C00048, C2H2O3)
- threo-3-Hydroxy-D-aspartate (C19813, C4H7NO5)

Substrate-product pairs:
- Glyoxylate / threo-3-Hydroxy-D-aspartate (RC00311)
- Glycine / threo-3-Hydroxy-D-aspartate (RC00312)

Enzymes:
- 3-hydroxy-D-aspartate aldolase (EC 4.1.3.41)

Cross-references:
- RHEA: 27937 27941
